MNXR96161: Beta-1,3-galactosyltransferase 4

Reaction: UDP + GD1b (homo sapiens) = UDP-alpha-D-galactose + GD2 (homo sapiens)
Not balanced or not checked.

The same reaction in each source database:
- BiGG B3GALT43g (Beta-1,3-galactosyltransferase 4): H+ + GD1b (homo sapiens) + UDP C9H11N2O12P2 = UDPgalactose + GD2 (homo sapiens)
- BiGG HMR_0843 (Ganglioside Galactosyltransferase): H+ + UDP C9H11N2O12P2 + GD1b (homo sapiens) = UDPgalactose + GD2 (homo sapiens)
